Selenot (MGI:MGI:1916477)
GO-CAM causal activity model. Organism: Mus musculus.

Annotated activities:
- Selenot acts causally upstream of or within pancreas development [PMID 23913443]
- Selenot acts causally upstream of or within response to glucose [PMID 23913443]
- Selenot acts causally upstream of or within glucose homeostasis [PMID 23913443]
- Selenot acts causally upstream of or within insulin secretion involved in cellular response to glucose stimulus [PMID 23913443]
Other statements:
- Selenot (located in endoplasmic reticulum) [PMID 23913443]